Relations of Homo sapiens SULT1A3 in KEGG, through Pathway Commons
Pathway Commons derived these pairs by rule from the database's reactions. Any PMIDs belong to those reactions, and may not test the pair.

SULT1A3 catalyses a step that follows the step catalysed by GAL3ST1.
SULT1A3 catalyses a step that precedes the step catalysed by GAL3ST1.